phenylethyl acetate biosynthesis (MetaCyc pathway; reactions matched in BKMS-react)

1. phenylethyl alcohol + acetyl-CoA = phenylethyl acetate + CoA
   enzyme: acetyl-CoA-benzylalcohol acetyltransferase (EC 2.3.1.224); chloramphenicol O-acetyltransferase (EC 2.3.1.28); alcohol O-acetyltransferase (EC 2.3.1.84) [Saccharomyces cerevisiae S288C ATF1, ATF2, EEB1, EHT1]
   note: natural substrates
   ids: MetaCyc RXN-13542; BRENDA BS321414
Gene names in square brackets are Swiss-Prot proteins with that EC number.